RHEA:50140: (15S)-hydroperoxy-(5Z,8Z,11Z,13E)-eicosatetraenoate = (14S,15S)-epoxy-(5Z,8Z,10E,12E)-eicosatetraenoate + H2O

Left side:
- (15S)-hydroperoxy-(5Z,8Z,11Z,13E)-eicosatetraenoate [15(S)-HPETE(1−)]: CHEBI:57446; formula C20H31O4, charge -1; SMILES CCCCC[C@@H](/C=C/C=C\C/C=C\C/C=C\CCCC(=O)[O-])OO
Right side:
- (14S,15S)-epoxy-(5Z,8Z,10E,12E)-eicosatetraenoate [eoxin A4(1−)]: CHEBI:132070; formula C20H29O3, charge -1; SMILES CCCCC[C@@H]1O[C@H]1/C=C/C=C/C=C\C/C=C\CCCC(=O)[O-]
- H2O [water]: CHEBI:15377; formula H2O, charge 0; SMILES O
Reaction SMILES (left to right): CCCCC[C@@H](/C=C/C=C\C/C=C\C/C=C\CCCC(=O)[O-])OO>>CCCCC[C@@H]1O[C@H]1/C=C/C=C/C=C\C/C=C\CCCC(=O)[O-].[H]O[H]
Status: approved, chemically balanced.

Enzymes curated in Swiss-Prot (7 proteins, 7 organisms):
- Homo sapiens (Human): ALOX15, Polyunsaturated fatty acid lipoxygenase ALOX15 (P16050; physiological direction left-to-right; experimental; PMID:23242647)
- Bos taurus (Bovine): ALOX15, Polyunsaturated fatty acid lipoxygenase ALOX15 (P27479; physiological direction left-to-right; by similarity)
- Mus musculus (Mouse): Alox15, Polyunsaturated fatty acid lipoxygenase ALOX15 (P39654; physiological direction left-to-right; by similarity)
- Oryctolagus cuniculus (Rabbit): ALOX15, Polyunsaturated fatty acid lipoxygenase ALOX15 (P12530; physiological direction left-to-right; by similarity)
- Pongo abelii (Sumatran orangutan) (Pongo pygmaeus abelii): ALOX15, Polyunsaturated fatty acid lipoxygenase ALOX15 (Q5RBE8; physiological direction left-to-right; by similarity)
- Rattus norvegicus (Rat): Alox15, Polyunsaturated fatty acid lipoxygenase ALOX15 (Q02759; physiological direction left-to-right; by similarity)
- Sus scrofa (Pig): ALOX15, Polyunsaturated fatty acid lipoxygenase ALOX15 (P16469; physiological direction left-to-right; by similarity)

Literature: PMID:23242647
